L-glutamine phosphate (cpd34647) in ModelSEED biochemistry

formula C5H9N2O6P, charge -2, mass 224.11; SMILES [NH3+][C@@H](CCC(=O)NP(=O)([O-])[O-])C(=O)[O-]; InChIKey SXNYIVOHZKYIJV-VKHMYHEASA-L

Synonyms: N5-phospho-L-glutamine; N(5)-phospho-L-glutamine; Nepsilon-phospho-L-glutamine

MetaCyc CPD-20465; ChEBI 139073

Formed in:
- H2O + ATP + L-Glutamine <=> Phosphate + AMP + 2 H+ + L-glutamine phosphate (rxn46969, EC 2.7.3.13)
Consumed in:
- H2O + L-glutamine phosphate <=> L-Glutamate + Phosphoramidate (rxn44686)
- CTP + H+ + L-glutamine phosphate <=> PPi + N(5)-(cytidine 5'-diphosphoramidyl)-L-glutamine (rxn54269)